Pathway: carnitine metabolism
Organism: Escherichia coli O157:H7 (strain EC4115 / EHEC)

Class: Amine and polyamine metabolism

Member: Crotonobetainyl-CoA reductase, gene caiA (ECH74115_0043), UniProt B5YYD3, EC 1.3.8.13
  4-(trimethylamino)butanoyl-CoA + oxidized [electron-transfer flavoprotein] + H(+) = crotonobetainyl-CoA + reduced [electron-transfer flavoprotein] [RHEA:51584]
  Cofactors: FAD
  Location: Cytoplasm
  Function: Catalyzes the reduction of crotonobetainyl-CoA to gamma-butyrobetainyl-CoA.
  Evidence for the pathway: by sequence model
Member: L-carnitine CoA-transferase, gene caiB (ECH74115_0042), UniProt B5YYD2, EC 2.8.3.21
  crotonobetainyl-CoA + (R)-carnitine = crotonobetaine + (R)-carnitinyl-CoA [RHEA:28526]
  4-(trimethylamino)butanoyl-CoA + (R)-carnitine = (R)-carnitinyl-CoA + 4-(trimethylamino)butanoate [RHEA:28418]
  Location: Cytoplasm
  Evidence for the pathway: by sequence model
Member: Crotonobetaine/carnitine--CoA ligase, gene caiC (ECH74115_0041), UniProt B5YYD1, EC 6.2.1.48
  4-(trimethylamino)butanoate + ATP + CoA = 4-(trimethylamino)butanoyl-CoA + AMP + diphosphate [RHEA:55960]
  crotonobetaine + ATP + CoA = crotonobetainyl-CoA + AMP + diphosphate [RHEA:30079]
  (R)-carnitine + ATP + CoA = (R)-carnitinyl-CoA + AMP + diphosphate [RHEA:28514]
  Function: Catalyzes the transfer of CoA to carnitine, generating the initial carnitinyl-CoA needed for the CaiB reaction cycle. Also has activity toward crotonobetaine and gamma-butyrobetaine.
  Evidence for the pathway: by sequence model
Member: Carnitine operon protein CaiE, gene caiE (ECH74115_0039), UniProt B5YYC9
  Function: Overproduction of CaiE stimulates the activity of CaiB and CaiD.
  Evidence for the pathway: by sequence model
Member: L-carnitine/gamma-butyrobetaine antiporter, gene caiT (ECH74115_0044), UniProt B5YYD4
  4-(trimethylamino)butanoate(in) + (R)-carnitine(out) = 4-(trimethylamino)butanoate(out) + (R)-carnitine(in) [RHEA:29427]
  Location: Cell inner membrane; Multi-pass membrane protein
  Function: Catalyzes the exchange of L-carnitine for gamma-butyrobetaine.
  Evidence for the pathway: by sequence model
Member: Protein FixB, gene fixB (ECH74115_0046), UniProt B5YYD6
  Function: Required for anaerobic carnitine reduction. May bring reductant to CaiA.
  Evidence for the pathway: by sequence model
